# Signaling by von Willebrand factor
Organism: Homo sapiens
Source: CellPhoneDB v5

Ligand -> receptor pairs (+ joins subunits):
- VWF -> GP1BA+GP1BB (ligand-receptor)
- VWF -> ITGAV+ITGB3 (ligand-receptor)

Ligand-side genes: VWF (von Willebrand factor)
Receptor genes: GP1BA (Platelet glycoprotein Ib alpha chain); GP1BB (Platelet glycoprotein Ib beta chain); ITGAV (Integrin alpha-V); ITGB3 (Integrin beta-3)